MNXR188297: Ketol-acid reductoisomerase, 3-Hydroxy-3-methyl-2-oxobutanoic acid forming

Reaction: (2S)-2-acetolactate (MNXM1103847) = 3-hydroxy-3-methyl-2-oxobutanoate (MNXM1638)
Mass and charge balanced.
Compounds:
- (2S)-2-acetolactate (MNXM1103847; chebi:58476), C5H7O4, charge -1, SMILES CC(=O)[C@](C)(O)C(=O)[O-]
- 3-hydroxy-3-methyl-2-oxobutanoate (MNXM1638; chebi:11812), C5H7O4, charge -1, SMILES CC(C)(O)C(=O)C(=O)[O-]
EC numbers: 1.1.1.86 (ketol-acid reductoisomerase (NADP(+))); 5.4.99.3 (2-acetolactate mutase)

The same reaction in each source database:
- BiGG KARI_3hmoa (Ketol-acid reductoisomerase, 3-Hydroxy-3-methyl-2-oxobutanoic acid forming): 3-Hydroxy-3-methyl-2-oxobutanoic acid = (S)-2-Acetolactate
- KEGG R03052 (2-acetolactate methylmutase): 2-Acetolactate <=> 3-Hydroxy-3-methyl-2-oxobutanoic acid
- KEGG R05071 ((S)-2-acetolactate methylmutase): (S)-2-Acetolactate <=> 3-Hydroxy-3-methyl-2-oxobutanoic acid
- MetaCyc 2-ACETOLACTATE-MUTASE-RXN: (S)-2-acetolactate = 3-hydroxy-3-methyl-2-oxobutanoate
- Rhea 16361: 2-acetolactate = 3-hydroxy-3-methyl-2-oxobutanoate
- Rhea 31255: (2S)-2-acetolactate = 3-hydroxy-3-methyl-2-oxobutanoate
- SABIO-RK 2898: 2-Acetolactate = 3-Hydroxy-3-methyl-2-oxobutanoate
- ModelSEED rxn02187 (2-Acetolactate methylmutase; R03052): ALCTT = 2-Oxo-3-hydroxyisovalerate
- ModelSEED rxn15511 ((S)-2-Acetolactate methylmutase; 2-acetolactate methylmutase; 2-acetolactate mutase; R05071; acetohydroxy acid isomerase; acetolactate mutase): (S)-2-Acetolactate = 2-Oxo-3-hydroxyisovalerate
- ModelSEED rxn32411 ((S)-2-Acetolactate methylmutase; 2-acetolactate methylmutase; 2-acetolactate mutase; acetohydroxy acid isomerase; acetolactate mutase; rxn866_m): (S)-2-Acetolactate = 2-Oxo-3-hydroxyisovalerate
- ModelSEED rxn32500 ((S)-2-Acetolactate methylmutase; 2-acetolactate methylmutase; 2-acetolactate mutase; acetohydroxy acid isomerase; acetolactate mutase; rxn866_p): (S)-2-Acetolactate = 2-Oxo-3-hydroxyisovalerate
